EC 1.14.14.150: costunolide synthase (BRENDA)
Synonyms: (+)-costunolide synthase, CcaCOS, COS, CYP71BL1, CYP71BL2, CYP71BL3, CYP71Bl5, CYP71BL9, EC 1.14.13.120
BRENDA pathways: sesquiterpene lactone biosynthesis
MetaCyc pathways: costunolide biosynthesis

de Kraker, J.W.; Franssen, M.C.R.; Joerink, M.; de Groot, A.; Bouwmeester, H.J. Biosynthesis of costunolide, dihydrocostunolide, and leucodin. Demostration of cytochrome P450-catalyzed formation of the lactone ring present in sesquiterpene lactones of chicory (2002), Plant Physiol., 129, 257-268.
Organisms: Cichorium intybus
Protein: cultivar Focus
Natural substrates and products: (+)-costunolide synthase is a cytochrome P450 enzyme
Substrates and products: germacra-1(10),4,11(13)-trien-12-oate + [reduced NADPH-hemoprotein reductase] + O2 => (+)-costunolide + [oxidized NADPH-hemoprotein reductase] + H2O (product: (+)-costunolide is detected as its Cope rearrangement product dehydrosaussurea lactone); (+)-costunolide synthase is not capable of converting alpha-costic acid and elema-1,3,11(13)-trien-12-oic acid
Inhibitors (-): CO (the inhibition in the presence of 90% (v/v) CO and 10% (v/v) O2 is reversed to some extent by irradiation with blue light (450 nm))
Source tissue: root
Names used: (+)-costunolide synthase

Ikezawa, N.; Goepfert, J.C.; Nguyen, D.T.; Kim, S.U.; OMaille, P.E.; Spring, O.; Ro, D.K. Lettuce costunolide synthase (CYP71BL2) and its homolog (CYP71BL1) from sunflower catalyze distinct regio- and stereoselective hydroxylations in sesquiterpene lactone metabolism (2011), J. Biol. Chem., 286, 21601-21611.
Organisms: Helianthus annuus, Lactuca sativa
Protein: cultivar HA300 [Helianthus annuus]; CYP71BL2 (F8S1I0) (cultivar Mariska) [Lactuca sativa]
Natural substrates and products: germacra-1(10),4,11(13)-trien-12-oate + [reduced NADPH-hemoprotein reductase] + O2 -> (+)-costunolide + [oxidized NADPH-hemoprotein reductase] + H2O [Helianthus annuus, Lactuca sativa]
Cofactors: cytochrome P450 [Helianthus annuus, Lactuca sativa]
Source tissue: glandular trichome [Helianthus annuus, Lactuca sativa]
Cloning: expressed in Saccharomyces cerevisiae strain EPY300 [Helianthus annuus, Lactuca sativa]
Names used: COS [Helianthus annuus, Lactuca sativa]; CYP71BL1 [Helianthus annuus]; CYP71BL2 [Lactuca sativa]

Liu, Q.; Majdi, M.; Cankar, K.; Goedbloed, M.; Charnikhova, T.; Verstappen, F.W.; de Vos, R.C.; Beekwilder, J.; van der Krol, S.; Bouwmeester, H.J. Reconstitution of the costunolide biosynthetic pathway in yeast and Nicotiana benthamiana (2011), PLoS ONE, 6, e23255.
Organisms: Cichorium intybus
Protein: CYP71BL3 (G3GBK0)
Natural substrates and products: germacra-1(10),4,11(13)-trien-12-oate + [reduced NADPH-hemoprotein reductase] + O2 -> (+)-costunolide + [oxidized NADPH-hemoprotein reductase] + H2O
Cofactors: cytochrome P450
Source tissue: root
Cloning: expressed in yeast cells and in Nicotiana benthamiana leaves
Names used: COS; CYP71BL3

Farzadfar, S.; Zarinkamar, F.; Behmanesh, M.; Hojati, M. Magnesium and manganese interactively modulate parthenolide accumulation and the antioxidant defense system in the leaves of Tanacetum parthenium (2016), J. Plant Physiol., 202, 10-20 .
Organisms: Tanacetum parthenium
Protein: cv. Zardband
Natural substrates and products: germacra-1(10),4,11(13)-trien-12-oate + [reduced NADPH-hemoprotein reductase] + O2 -> (+)-costunolide + [oxidized NADPH-hemoprotein reductase] + 2 H2O
Cofactors: NADPH-hemoprotein reductase (A flavoprotein containing both FMN and FAD. This enzyme catalyses the transfer of electrons from NADPH, an obligatory two-electron donor, to microsomal P-450 monooxygenases, EC 1.14.14._)
Metals and ions: Mg2+ (required for parthenolide biosynthesis in plants, activates the enzyme); Mn2+ (required for parthenolide biosynthesis in plants, activates the enzyme)
Function: metabolism (the enzyme is one of the key players in the parthenolide biosynthesis, pathway overview)
Source tissue: leaf
Cloning: COS expression analysis in plants with Mg2+ or Mn2+ feeding or without, overview
Names used: COS

Eljounaidi, K.; Cankar, K.; Comino, C.; Moglia, A.; Hehn, A.; Bourgaud, F.; Bouwmeester, H.; Menin, B.; Lanteri, S.; Beekwilder, J. Cytochrome P450s from Cynara cardunculus L. CYP71AV9 and CYP71BL5, catalyze distinct hydroxylations in the sesquiterpene lactone biosynthetic pathway (2014), Plant Sci., 223, 59-68 .
Organisms: Cynara cardunculus var. altilis
Protein: A0A059WMF6
Natural substrates and products: germacra-1(10),4,11(13)-trien-12-oate + [reduced NADPH-hemoprotein reductase] + O2 -> (+)-costunolide + [oxidized NADPH-hemoprotein reductase] + 2 H2O
Cofactors: cytochrome P-450; NADPH-hemoprotein reductase (A flavoprotein containing both FMN and FAD. This enzyme catalyses the transfer of electrons from NADPH, an obligatory two-electron donor, to microsomal P-450 monooxygenases, EC 1.14.14._)
Source tissue: leaf
Cloning: gene CYP71Bl5, DNA and amino acid sequence determination and analysis, sequence comparisons and phylogenetic analysis, transient expression in Nicotiana benthamiana leaves via Agrobacterium tumefaciens strain AGL0 electrotransformation leading to production of costunolide in tabacco leaves determined as costunolide-cysteine and costunolide-glutathione
Names used: CcaCOS; COS; CYP71Bl5

Frey, M.; Klaiber, I.; Conrad, J.; Spring, O CYP71BL9, the missing link in costunolide synthesis of sunflower (2020), Phytochemistry, 177, 112430 .
Organisms: Helianthus annuus
Substrates and products: germacra-1(10),4,11(13)-trien-12-oate + [reduced NADPH-hemoprotein reductase] + O2 -> (+)-costunolide + [oxidized NADPH-hemoprotein reductase] + 2 H2O
Source tissue: bract; leaf
Application: synthesis (coexpression of CYP71BL9 with the germacrene A acid 8beta-hydroxylase CYP71BL1 lead to the formation of eupatolide which is found as cystein- and glutathion-adduct)
Names used: CYP71BL9